Pathway figure: Gene Network Analysis of Small Molecules with Autoimmune Disease Associated Genes Predicts a Novel Strategy for Drug Efficacy
Paper: Gene Network Analysis of Small Molecules with Autoimmune Disease Associated Genes Predicts a Novel Strategy for Drug Efficacy. Amit K. Maiti, et al. Autoimmun Rev. ;12(4):510-522. PMC3577986, F4
Text mining of the figure suggests these Homo sapiens genes: NKX2-3, IL10, STAT3, JAK2, MIR506, IFNG, ZNF365, ATG16L1, TNFSF15, IRGM, LRRK2, SLC26A5, MST1, ITLN1, CCNY

Caption: IBD/CHD associated genes are connected through small molecules and share a common biological pathway. miRNAs or small molecules could be major determinants to regulate IBD/CHD associated genes. Associated genes (dark blue), interconnecting genes (light blue), small molecules and miRNAs (red and boxes respectively).
